Regulated entity: GREM1
Type: protein
Organism: Homo sapiens
Identifier: O60565
Protein name: Gremlin-1

Curated causal relations that act on it:
ITGB3 (Integrin beta-3) increases the expression of GREM1 by transcriptional regulation.
  Evidence (PMID 40993391; Homo sapiens, mesenchymal cell, pancreatic ductal carcinoma cell): SPP1 bound the CD61 receptor on mesenchymal PDAC cells to induce Bmp2 and Grem1 expression

miR-542-5p (microRNA) destabilizes GREM1 by post transcriptional regulation.
  Evidence (PMID 39180371; Homo sapiens, HK-2 cell): MiR-542-5p targets GREM1 to affect the progression of renal fibrosis